Organism: Homo sapiens
Location: Cell membrane; Multi-pass membrane protein
General function: Involved in intracellular calcium activated chloride ch
Specific function: Acts as a calcium-activated chloride channel (CaCC), mostly in photoreceptors. May mediate olfactory amplification in olfactory sensory neurons (OSNs) and light perception amplification in retina
Domains: DUF590 (PF04547)

Associated metabolites:
Calcium; Chloride ion

References:
PMID 14702039, PMID 18724360, PMID 19474308

Protein: Anoctamin-2 (gene ANO2, UniProt Q9NQ90, HMDBP07440, locus 12p13.3); also called Transmembrane protein 16B